One subsystem of OptFlux repository model iCyj826, a genome-scale metabolic model of an organism that the file does not name: 2 reactions and 2 genes.
The model file names no subsystems; reactions are grouped by the subsystem or pathway that their identifiers have in BiGG, VMH, KEGG or MetaCyc, so a group may be only a fragment of its pathway.

1. FMNH2:NADP+ oxidoreductase, EC 1.5.1.29
   H+ + NADPH + FMN → NADP + FMNH2  (cytosol)
   Genes: Cyan7822_1111 or Cyan7822_2428

2. FMNH2:NAD+ oxidoreductase, EC 1.5.1.29
   NADH + H+ + FMN → NAD + FMNH2  (cytosol)
   Genes: Cyan7822_1111 or Cyan7822_2428

Genes: Cyan7822_1111, Cyan7822_2428

Subsystem: Butirosin and neomycin biosynthesis